Causal activity model. Organism: Danio rerio.

1. activity of aldh3a1 [mutant phenotype: PMID 32980661]
   is causally upstream of or within glucose homeostasis [mutant phenotype: PMID 32980661]

Gene products: aldh3a1

Model: glucose homeostasis enabled by aldh3a1 (D. rerio)